a peptidoglycan with D,D cross-links (meso-diaminopimelate containing) (cpd23318) in ModelSEED biochemistry

formula C267H421N31O96P4, charge -12, mass 4610.0; SMILES CC(=O)N[C@H]1[C@H](O[C@H]2[C@H](O[C@H](C)C(=O)N[C@@H](C)C(=O)N[C@H](CCC(=O)N[C@@H](CCC[C@@H]([NH3+])C(=O)[O-])C(=O)N[C@H](C)C(=O)N[C@H](C)C(=O)[O-])C(=O)[O-])[C@@H](NC(C)=O)[C@@H](OP(=O)([O-])OP(=O)([O-])OC/C=C(/C)CC/C=C(/C)CC/C=C(/C)CC/C=C(/C)CC/C=C(/C)CC/C=C(/C)CC/C=C(/C)CC/C=C(/C)CC/C=C(\C)CC/C=C(\C)CCC=C(C)C)O[C@@H]2CO)O[C@H](CO)[C@@H](O[C@H]2O[C@H](CO)[C@@H](O[C@@H]3O[C@H](CO)[C@@H](O)[C@H](O)[C@H]3NC(C)=O)[C@H](O[C@H](C)C(=O)N[C@@H](C)C(=O)N[C@H](CCC(=O)N[C@@H](CCC[C@@H]([NH3+])C(=O)[O-])C(=O)N[C@H](C)C(=O)N[C@H](CCC[C@H](NC(=O)CC[C@@H](NC(=O)[C@H](C)NC(=O)[C@@H](C)O[C@@H]3[C@@H](NC(C)=O)[C@@H](OP(=O)([O-])OP(=O)([O-])OC/C=C(/C)CC/C=C(/C)CC/C=C(/C)CC/C=C(/C)CC/C=C(/C)CC/C=C(/C)CC/C=C(/C)CC/C=C(\C)CC/C=C(\C)CC/C=C(\C)CCC=C(C)C)O[C@H](CO)[C@H]3O[C@@H]3O[C@H](CO)[C@@H](O[C@H]4O[C@H](CO)[C@@H](O[C@H]5O[C@H](CO)[C@@H](O)[C@H](O)[C@H]5NC(C)=O)[C@H](O[C@H](C)C(=O)N[C@@H](C)C(=O)N[C@H](CCC(=O)N[C@@H](CCC[C@@H]([NH3+])C(=O)[O-])C(=O)N[C@H](C)C(=O)N[C@H](C)C(=O)[O-])C(=O)[O-])[C@H]4NC(C)=O)[C@H](O)[C@H]3NC(C)=O)C(=O)[O-])C(=O)N[C@H](C)C(=O)N[C@H](C)C(=O)[O-])C(=O)[O-])C(=O)[O-])[C@H]2NC(C)=O)[C@@H]1O; InChIKey DTMSLMOHTHSZJF-NBEMDSPVSA-B

MetaCyc CPD-12261

Formed in:
- 2 H2O + [N-acetylglucosamine-N-acetylmuramoyl-L-alanyl-D-glutamyl-L-lysyl-D-alanyl-D-alanine]2 diphospho-undecaprenyl => 2 D-Alanine + Bactoprenyl diphosphate + a peptidoglycan with D,D cross-links (meso-diaminopimelate containing) (rxn21618, EC 3.4.16.4)
- 2 [N-acetylglucosamine-N-acetylmuramoyl-L-alanyl-D-glutamyl-L-lysyl-D-alanyl-D-alanine]2 diphospho-undecaprenyl => D-Alanine + a peptidoglycan with D,D cross-links (meso-diaminopimelate containing) (rxn44297)